# LRCH4
Organism: Homo sapiens
Identifier: O75427
Protein name: Leucine-rich repeat and calponin homology domain-containing protein 4

Regulation collected from pathway and interaction resources:
- Binding partners, no direction known: CA8 [HPRD, SPIKE; PMID 16169070]; MDFI [HPRD, IntAct, SPIKE; PMID 16189514, 19060904, 16713569]; RTN4 [HINT, HPRD, SPIKE; PMID 35271311, 16189514]

Intercellular roles and location: intracellular, plasma membrane, plasma membrane transmembrane, transmembrane, transmembrane predicted